Possible Mus musculus genes, matched automatically to the figure's text: ras, Mtor, Pten

Caption: Intracellular signaling pathway, including protein kinases and natural products.
Paper: Natural Kinase Inhibitors for the Treatment and Management of Endometrial/Uterine Cancer: Preclinical to Clinical Studies. Rajeev K. Singla, et al. Front Pharmacol. 2022;13:801733. PMC8899191, F2
Pathway figure: Natural Kinase Inhibitors for the Treatment and Management of Endometrial/Uterine Cancer: Preclinical to Clinical Studies
